Reaction catalysed:
- benzylmalonyl-CoA + O2 + H(+) = (E)-cinnamoyl-CoA + H2O2 + CO2
Rhea reactions: benzylmalonyl-CoA + O2 + H(+) = (E)-cinnamoyl-CoA + H2O2 + CO2 (RHEA:69751); (2-aminobenzyl)malonyl-CoA + O2 + H(+) = (E)-2-aminocinnamoyl-CoA + H2O2 + CO2 (RHEA:69755)
Cofactors recorded on its proteins: FAD (1)

Swiss-Prot proteins (1 in 1 organisms):
- Aromatoleum aromaticum (strain DSM 19018 / LMG 30748 / EbN1) (Azoarcus sp. (strain EbN1)): iaaF (Q5P5Z9)

This is EC 1.3.3.17, benzylmalonyl-CoA dehydrogenase.
Class: Oxidoreductases (EC 1.-.-.-) > Acting on the CH-CH group of donors (EC 1.3.-.-) > With oxygen as acceptor (EC 1.3.3.-)
Comments:
- The enzyme, characterized from the bacterium Aromatoleum aromaticum, is involved in degradation of (indol-3-yl)acetate, where it is believed to function on (2-aminobenzyl)malonyl-CoA.
